E2s participate in the DNA repair pathway
The Molecular Basis of Ubiquitin-Conjugating Enzymes (E2s) as a Potential Target for Cancer Therapy. Xiaodi Du, et al. Int J Mol Sci. 2021 Apr;22(7):3440. PMC8037234, F3

E2s participate in the DNA repair pathway. (A) E2 ubiquitinates proliferating cell nuclear antigen (PCNA) to participate in the DNA replication and repair process. (B) E2 ubiquitinates the FANCD2 and FANCI complex to participate in the FA pathway. (C) E2 ubiquitinates H2A(X) to participate in the DNA replication and repair process. UBE2D3 can also participate in the above (A,C) processes [].

Automatic matches of the figure's words to Homo sapiens gene names (unchecked): UBE2T, PCNA, RNF20, RNF40, FANCD2, FANCI, RNF8
